HrcA regulon
Chlamydophila abortus S26/3, RegPrecise 3

Biological process: Heat shock response
Effector: Heat shock
Regulator family: HrcA
Regulator locus tag: CAB239
Regulog: HrcA - Chlamydiales
Regulator type: Transcription factor
Regulation mode: repressor
Size: 5 genes in 2 operons
Method: comparative genomics reconstruction; positions are relative to the first gene's start codon

Regulated operons:
- hcrA-grpE-dnaK. Site: TTAGCATTCTTTGAGGTTGAGTGCCAA at -101 (score 6). Genes: hcrA (CAB239): Heat shock response transcriptional regulator HrcA, HrcA family; grpE (CAB238): Heat shock protein GrpE; dnaK (CAB237): Chaperone protein DnaK.
- groS-groL. Site: ATGGCGCTTGATATTATTAAGTGCTAA at -113 (score 6.6). Genes: groS (CAB614): Heat shock protein 60 family co-chaperone GroES; groL (CAB615): Heat shock protein 60 family chaperone GroEL.
